One subsystem of Published model mus_musculus, a genome-scale metabolic model of an organism that the file does not name: 6 reactions.
The model file names no subsystems; reactions are grouped by the subsystem or pathway that their identifiers have in BiGG, VMH, KEGG or MetaCyc, so a group may be only a fragment of its pathway.

reaction | equation | compartment | EC | gene rule | PMID
rxn07878 | Acceptor_mt + Citronellyl-CoA_mt => Reduced acceptor_mt + Geranoyl-CoA_mt | mitochondria | - | - | -
7-methyl-3-oxo-6-octenoyl-CoA:acetyl-CoA C-acyltransferase | 7-Methyl-3-oxo-6-octenoyl-CoA => Acetyl-CoA + 5-Methylhex-4-enoyl-CoA | cytosol | - | - | -
rxn07881 | FAD_mt + 5-Methylhex-4-enoyl-CoA_mt => FADH2_mt + (2E)-5-Methylhexa-2,4-dienoyl-CoA_mt | mitochondria | - | - | -
3-hydroxy-5-methylhex-4-enoyl-CoA:NAD+ oxidoreductase | NAD+_mt [mitochondria] + 3-Hydroxy-5-methylhex-4-enoyl-CoA_mt [mitochondria] => NADH_mt [cytosol] + H+_mt [cytosol] + 5-Methyl-3-oxo-4-hexenoyl-CoA_mt [mitochondria] | several | - | - | -
3-hydroxy-5-methylhex-4-enoyl-CoA:NAD+ oxidoreductase | 3-Hydroxy-5-methylhex-4-enoyl-CoA => NADH + H+ + 5-Methyl-3-oxo-4-hexenoyl-CoA | cytosol | - | - | -
3-methylcrotonyl-CoA:acetyl-CoA C-acyltransferase | 5-Methyl-3-oxo-4-hexenoyl-CoA => Acetyl-CoA + 3-Methylcrotonyl-CoA | cytosol | - | - | -

Subsystem: Geraniol degradation